MNXR203268: reaction in the MetaNetX namespace

Reaction: (S,S)-drim-8-en-11-yl phosphate (MNXM1114820) + H2O (WATER) = (S,S)-drim-8-en-11-ol (MNXM1411852) + phosphate (MNXM9)
Mass and charge balanced.

The same reaction in each source database:
- Rhea 80987: (S,S)-drim-8-en-11-yl phosphate + H2O = (S,S)-drim-8-en-11-ol + phosphate
